# UME6 regulon (part 4 of 7)

Organism: Saccharomyces cerevisiae S288c
Source: YEASTRACT+
Targets: 6067 genes: 421 with DNA binding evidence, 6057 with expression evidence, 411 with both
Sign: positive means that the factor raises the gene's expression

MSN2, ERB1, BUB2, TVP18, ABF2, SEG1, NPL6, YMR114C, MGR3, POM152, RRB1, TIF34, NUP53, TPP1, PAH1, ALD3, MMT1, FPY1, RAD14, ERG8, TAF7, RRP5, RNH1, CUS1, GFD1,
TRM732, YMR262W, RSN1, RRN9, FCP1, HSH155, HAS1, LCB1, LIP1, DYN3, ATM1, GAS1, PSE1, ELP6, DIA1, RPD3, EMW1, STB1, CLA4, CAF40, SEC21, POP3, ERG24, ALP1, ORC5,
GIS2, RTC4, TEX1, RPA49, SIN4, BNI4, RAP1, VID27, SPS18, GCR2, UBP10, MDG1, BNI5, YNL165W, RIA1, YCK2, AAH1, THO2, KRE33, NCS2, DCP2, RPC19, NST1, TOP2, TCB2,
SUN4, YDJ1, BOP3, FAP1, YNL018C, HEF3, PYP1, SWM2, PRP2, URK1, PPG1, ABZ1, MVD1, FRE4, DSE4, GRE2, SPT20, PSF3, RRP40, RTC1, YGK3, TRM13, MSN1, PAP2, WSC3,
SDD3, TRM10, HAL9, NUF2, RIB2, NOP12, YOL036W, DIS3, HTZ1, TOP1, SIN3, UTP23, DNL4, CIN5, EXO1, DBP5, RAT1, NOB1, LPL1, SLD7, GYP1, SKI7, DIA2, TGL5, TCB1,
INP53, CEX1, RPB2, SLP1, MTR10, PNS1, GLN4, MCA1, HIS3, RET1, RPB10, RFC1, WTM1, PUS7, SRL1, HNT3, GCD1, VPH1, YTM1, CAF20, ISW2, RRG7, RPA190, CIN1, SOG2,
GDS1, CIR2, NUD1, FDH1, KAR9, BBP1, YPL245W, RVB2, SAR1, BMS1, NIP7, RTT10, SET6, KIP2, PRP46, POC4, TBF1, TFB2, VPS30, IDI1, YPL113C, SYH1, ELP3, YTA6, YPL071C,
CWC27, VPS16, EGD1, YFS1, SVL3, TRM44, SWI1, TFC8, LSP1, TIF6, RLF2, SDD4, EAF3, YOP1, APL4, ARP7, ARO7, JID1, SPE3, MED1, OPY2, SUA7, YPR089W, SYT1, SNT309,
COG4, GLD1, MRI1, THI22, ANT1, SCD6, RRP9, NOC4, SGV1, ORC4, TIF3, MMS1, NUT2, JIP5, BSP1, RPO26, SKI3, GPB2, OAF1, AIM2, SPC72, CDC24, RBG1, MTW1, GIP4,
ATS1, NTG1, DEP1, VPS8, BUD14, UIP3, DFP2, PRM9, SEA4, MAP2, TEL1, BOI1, NUP170, UBP13, SHP1, TOD6, SAS3, URA7, LAA2, UTP20, HHT1, RKM3, REB1, ORC2, TRM7,
TAT1, MIS1, AAC3, IST2, RFC5, POL30, SRS2, TRL1, EXO70, ARP4, NUP82, RTT101, HCA4, FDH2, YBR182C-A, YGR204C-A, YKL068W-A, MIN3, YMR230W-A, AMK1, DGR1, COA2, YBL071C-B, YJL047C-A

RNA-seq analysis - WT vs TF Deletion (indirect evidence; PMID 37380138). Strain BY4741. Condition: Grown overnight at 30 °C in phosphate-free YNB medium supplemented with 7.2 mM potassium phosphate (pH 5.8), 20 mg/L histidine, leucine, methionine, and uracil, and 50 mM KCl, then used to inoculate 50 mL cultures at OD620 = 0.1 and grown at 30 °C, 180 rpm to OD620 = 0.5. Transcription factor gene deletion. Genes negatively regulated (1384):
SEO1, YAL065C, TDA8, FLO9, CYC8, RAD16, LYS2, TKL2, MUD1, MEC1, IRA1, ADH5, RTC2, YSW1, TBS1, SPP381, SLI15, TOS1, SSE2, YPC1, YBR184W, PCH2, YBR197C, COS111, DUR12,
SDS24, PYC2, YBR225W, OM14, SWC5, VHC1, VVS1, HIS7, ARO4, SPO23, MTC4, RIB5, POP4, SHM1, SAF1, DUG2, YBR284W, SUL1, PCA1, PHO89, MAL33, MAL32, PAU24, COS2, GEX1,
CHA1, PRD1, KTA1, SPS22, PDI1, GLK1, ATG22, HIS4, FUS1, HBN1, YCL021W-A, NFS1, ILV6, ADY2, YCR023C, NPP1, BPH1, RBK1, THR4, YIH1, TVS1, BUD31, TRX3, FIG2, KIN82,
EMA35, RDS1, AAD3, COS7, MPH2, SOR2, HXT15, THI13, ADY3, HBT1, FMP45, RRI1, GDH2, PRR2, UGA4, YDL199C, GGC1, SNF3, NUS1, MRX19, UGA3, ENT1, CMR1, MSH5, ATG9,
TMA17, BUG1, LUC7, NDE2, BDF2, MCH1, RTK1, DIA3, ERP3, RAD57, GAL3, SNQ2, NSI1, ARO3, KRS1, NRG1, HEM12, DET1, CDC34, PST1, TGL2, UBC5, RAD55, SED1, VPS41,
AFR1, DNF2, GIS1, SPO71, TMN2, APC4, SWF1, ARO1, FIN1, MRX16, HOM2, SSY1, CWC15, STB3, HSP42, SCC2, MSS4, UPC2, ADR1, RAD9, YDR222W, CRF1, SIR4, AMD2, PEX5,
VHS1, CTA1, RKM4, YAP6, DON1, ZIP1, SBE2, EAF1, PHO92, MUS81, IAT4, URH1, DIT2, DIT1, PDR15, HKR1, SNX41, THI74, SSN2, ECM11, TSA2, TOM1, PRP3, PHO8, VPS72,
VPS60, RIB3, PAC11, VPS3, PSP1, GMC1, FPR2, QCR7, APA2, CAB1, HSP31, FIT1, IRC4, YRF1-1, YEL077C, YEL075C, DSF1, HXT13, CAN1, NPR2, PRB1, HHY1, PCM1, SDD1, PAU2,
CYC7, UTR5, MCM3, SPF1, RIP1, UBC8, SEC3, FAA2, ZRG8, YER034W, PHM8, GLN3, MEI4, ACA1, CAJ1, HOM3, PIC2, HIS1, FCY21, FCY22, ARG56, YER079W, ILV1, AIM10, DOT6,
TRP2, MET6, SHC1, UBP9, SSA4, MAM1, BOI2, DSE1, PMD1, MAG1, PET122, RAD4, GRX4, TMT1, ECM32, DMC1, TOG1, PUG1, YER189W, YRF1-2, YFL067W, YFL066C, YFL064C, COS4, DDI3,
SNO3, SNZ3, THI5, AGP3, AQY3, DAK2, YFL051C, FMP32, YFL040W, RPO41, CAF16, BST1, EPL1, GAT1, PAU5, YFL019C, YFL015C, HSP12, HXT10, CDC4, SMC1, BLM10, MSH4, YFR006W, UBP6,
DCV1, AIP5, IGD1, YFR018C, FAB1, PES4, ULI1, MET10, QCR6, YGL262W, YGL260W, YPS5, YGL258W-A, VEL1, HFM1, ZIP2, DOC1, SDT1, MDM34, CLG1, POX1, ARO8, MCM6, MDS3, STR3,
MND1, ATG1, MPT5, BUD13, PMR1, RAD54, AIM14, YGL159W, RCK1, ARI1, AMS1, LYS5, PEX14, INO80, YGL149W, ARO2, HUL5, YGL140C, SNT2, SCS3, MET13, MON1, YGL118C, VPS73, TOS8,
YGL081W, MPS2, SGF73, PYC1, PKP2, YGL034C, HOP2, CWH41, TRP5, PGD1, PDR1, PMC1, PEX31, MTL1, GSC2, NQM1, TFC4, SCM4, MCO32, SPR3, ERG25, YGR067C, ROM1, PDC6, CTT1,
ASK10, CLD1, YGR126W, YGR127W, FHN1, BTN2, SKN1, THI4, XKS1, FYV8, RTA1, CCH1, AMA1, YHB1, YGR237C, KEL2, LSC2, BRF1, SOL4, ENO1, GND2, RAD2, HUA1, YTA7, SLH1,
YOR1, MAL13, MAL11, YRF1-3, YHL050C, COS8, PAU13, CBP2, YHL037C, ECM29, RIM4, NPR3, SPO11, AIM17, DUR3, STP2, ERG11, DIA4, SPO13, ARG4, DED81, YHR020W, DAP2, YHI9, SLT2,
NEL1, PUT2, COX6, YHR054C, RSC30, PCL5, PPE1, YHR078W, IRE1, SAE3, LAM4, HXT5, TRA1, KIC1, COX23, ARO9, YHR138C, SPS100, DSE2, SPO16, REC104, YAP1801, DNA2, PRP8, FMO1,
PTH1, SMN1, CRG1, YHR210C, FLO5, YHR214W, IMD2, YHR218W, YHR219W, YIL177C, VTH1, IMA3, CSS1, SOA1, YIL165C, NIT1, YIL163C, SUC2, POT1, BNR1, COA1, UBP7, GUT2, RRD1, ESL1,
MCM10, MLP2, SLN1, ATG32, PAN6, NDC80, SSL2, CCT2, AXL2, REV7, TPM2, TMA108, OM45, VHS2, FLX1, RPL16A, CSM2, FKH1, ASG1, TAO3, MET18, RRT14, STH1, KGD1, AYR1,
SIM1, POG1, QDR2, QDR1, RPI1, RHO3, PRM5, HIS5, NUP159, POR2, SDP1, HOS4, COX5B, HPM1, SEC24, YIL108W, PFK26, MOB1, SLM1, SHQ1, DPH1, XBP1, SGA1, FMC1, FYV10,
BMT5, PRK1, LYS12, RSM25, YIL092W, UTP25, ICE2, YIL089W, AVT7, AIM19, YIL086C, KTR7, SDS3, CAB2, AIR1, THS1, RCI37, SEC28, RPN2, SER33, SPO22, HOP1, PCI8, MAM33, RPS24B,
SEC6, YIL067C, RNR3, FIS1, EFM4, YRB2, ARC15, SNP1, YIL059C, RGI2, VHR1, YIL055C, YIL054W, GPP1, MMF1, PCL7, DFG10, NEO1, SYG1, MET30, PIG2, AGE2, CBR1, PKP1, GVP36,
TED1, NOT3, PRM2, CST6, CKA1, CAP2, BCY1, ULP2, SSM4, EMA17, EMC5, IRR1, YKE4, TIM44, RPB3, HIS6, FAF1, RPL2B, VID28, SNL1, BAR1, YIL014C-A, MNT3, PDR11, YIL012W,
TIR3, DOT5, EST3, URM1, NAS2, YIA6, EPS1, BET1, CFD1, INP51, YIL001W, SGN1, MPH1, AIM21, DJP1, IST3, PAN1, EGH1, PRI1, MSL1, DSN1, STS1, SQT1, GAT4, VLD1,
RPR2, YIR016W, MET28, YAP5, FLO11, YIR020C, MRS1, SEC11, DAL81, INA22, MND2, YVH1, DAL1, DAL4, DAL2, DCG1, DAL7, DAL3, MGA2, LYS1, NRE1, IRC24, HYR1, GTT1, YPS6,
PAU15, YIR042C, YJL225C, VTH2, HXT9, CPS1, FMP33, PIR5, HSP150, SSY5, FBP26, INO1, DAS1, YAK1, YJL132W, AIM23, URA2, SPT10, IME2, SET4, GSM1, MEF2, LSB6, CHS6, BCK1,
YJL027C, BBC1, MPS3, POL31, BNA1, HUL4, MLO127, CYC1, PTK2, MNN14, TOR1, BNA2, JSN1, IME1, SFC1, YJR096W, URA8, ECM27, CPA2, PXP2, JHD2, ATP2, STR2, MNS1, SGM1,
MET5, YJR149W, DAN4, DAL5, PGU1, YJR154W, THI11, HXT16, SOR1, MPH3, COS5, PAU16, MCH2, FRE2, COS9, SRY1, JEN1, URA1, TRP3, UBA1, STE6, TOR2, MNN4, PXA2, FAT3,
STE3, MCD4, PIR3, YKL162C, KDX1, SDH1, RCI50, RMA1, MYO3, YPK1, SSH4, DGR2, HAP4, GFA1, APE1, YJU2, SRX1, MDH1, SMY1, LHS1, DEF1, ANR2, PTM1, RGT1, YKL033W-A,
IXR1, SKA1, PUT3, YKR005C, FOX2, YPT52, RQT4, YKR032W, CAF4, GAP1, YKR041W, UTH1, YSR3, CCP1, GPT2, YKR073C, ECM4, MSA2, TGL4, SRL3, PTR2, PCK1, UBP11, FLO10, GEX2,
YLL067C, YLL066C, AYT1, MMP1, GTT2, JLP1, YLL056C, YCT1, YLL054C, RNP1, SDH2, UBI4, GRC3, RRT7, FRA1, TPO1, PAU17, KNS1, COX19, PUF3, YLR001C, SSK1, YLR012C, GAT3, UBR2,
AAT2, YLR030W, MLH2, OSW2, ERG3, MNL2, MEF1, EMP46, GAL2, CSF1, GAA1, SUL2, KIN2, APC9, CFT2, YLR126C, APC2, USB1, PUT1, ACF2, GID11, PCD1, YLR152C, YLR156W, ASP3-2,
YLR159W, YLR161W, UPS2, TAG1, RFX1, HMX1, ENT2, HRD3, ATG38, CRR1, FRE1, TOP3, CSC1, ARV1, IRC20, YLR255C, LCB5, RED1, NEJ1, CMG1, PIG1, MCM5, YLR278C, RSO55, PUT7,
ECI1, CTS1, YLR296W, ECM38, ATG39, NKP2, EST2, MMS22, TMA10, REC102, CHS5, JIP3, MID2, VRP1, SPO77, FKS1, CIS1, DIC1, DCR2, STE11, VID22, STE23, CCW14, ATP10, CST9,
PUN1, YLR415C, VPS36, ATG17, TUS1, ECM30, CAR2, GMC2, HMG2, RIF2, FMP27, YLR456W, YLR462W, YLR464W, YRF1-4, YRF1-5, YML133C, COS3, YML131W, ERO1, MSC1, NDI1, NAB6, ATR1, TSL1,
RPM2, WAR1, NTE1, CMP2, CYB2, CAT2, UBX2, MIN4, YML003W, MIX17, MVP1, ERG5, SPO20, PEX9, STB4, MSS1, RSF1, IOC4, CSM3, STB2, AAC1, ARG7, AVO2, NAT4, MOT3,
YMR082C, YMR084W, SNO1, SNZ1, SRT1, YPK2, SPG4, YMR114C, ASI1, RPL15B, YMR122C, NCW1, EPO1, SAS2, JLP2, REC114, GID8, GAT2, PSO2, SIP5, NDE1, LDO45, LDO16, YMR155W, DNF3,
MLH1, ALD3, ALD2, SIP18, ECM5, RTP1, SGS1, ICY1, YMR196W, CIK1, ROT1, YMR206W, HFA1, ESC1, FUS2, ADG3, GTO3, BUL1, CAT8, GPI12, YKU70, TDA1, FKS3, YMR317W, SNO4,
ERR3, PAU19, COS1, DDI2, SNO2, SNZ2, THI12, FIG4, LEM3, VNX1, SKP2, BXI1, MSB3, BNI1, ALP1, BSC4, POL2, NRD1, RAD50, ATG2, LAP3, ATG4, MRX7, MER1, SPS19,
SLZ1, YNL195C, YNL194C, NPR1, SKO1, CBK1, CUZ1, ALF1, NRK1, FAR11, ESBP6, YNL115C, CYB5, INP52, LEU4, MET4, YPT53, YNL092W, TCB2, PMS1, MLF3, VAC7, COX5A, NCE103, HEF3,
SPO1, IDP3, ASI3, ATO2, LRO1, PHO91, YNR014W, ACC1, ARE2, MPP6, AGA1, FPK1, BIO4, BIO3, FRE4, YNR065C, YNR066C, YNR068C, BSC5, PDR18, YNR071C, HXT17, COS10, AAD15, BDS1,
YOL163W, HXT11, HPF1, ARG8, GAS4, YOL131W, MCH4, YOL118C, RRI2, SKM1, MSB4, ZEO1, INO4, NDJ1, PKH2, YPQ1, SPO21, PHM7, ATG34, AVO1, MDM20, MET22, ARG1, DDR2, GAL11,
MSE1, LAG2, YSP3, YOR008C-A, AUS1, RTS1, ROD1, DDL1, GLO4, RSB1, CYT1, ALG8, SKI7, RTS2, TCB1, CRC1, LEU9, YOR111W, ORT1, BAG7, ATG40, DCS2, MPC54, SYC1, SPR1,
HIS3, PTP2, AIM41, ODC2, HER1, HES1, SSP2, SNF2, YPK9, YOR302W, CPA1, COT1, FAA1, PDR10, SCD5, KRE5, TEA1, UBC11, YOR343C, PUT4, CIN1, MEK1, TFB6, PIP2, GPB1,
ALD4, ATF1, FRE3, FIT2, PHR1, YOR387C, FDH1, YOR389W, HSP33, ERR1, YRF1-7, PAU22, ERR2, HSP32, FEX2, YPL277C, SAM4, PBI1, MDL2, YPL264C, YPL261C, YPL257W, ATG41, YPL247C, HSP82,
USV1, GRE1, FMP40, PCL8, YPL216W, PUS1, IPL1, YIG1, DDC1, GUP2, POS5, UIP4, CTI6, TRE1, NIP100, OYE3, DAP1, ATG29, MLH3, BEM4, RAD53, RRD2, PPT2, PXA1, ISU1,
ODC1, KAP120, MEI5, DBP1, CAR1, GDE1, SSU1, RLM1, YPL088W, SEC16, MOT1, YPL077C, GPI2, MUK1, LGE1, LEE1, ISM1, PMA2, SRL4, ERG10, SMA1, RMI1, RAD1, CTF19, IRC15,
SWI1, HST2, CIP1, NCR1, AEP3, CIT3, YPR003C, REC8, YPR015C, MCM4, ATH1, YPR027C, SRO7, YMC1, ROX1, YPR071W, YPR078C, SYT1, YPR096C, DBF20, RRG8, HOB2, ASN1, YPR147C, YPR148C,
SUE1, URN1, PIN3, NCA2, MET16, ATG13, QCR2, AQY1, HPA2, OPT2, YPR196W, ARR2, ARR3, YPR203W, COX1, AI1, AI2, AI3, AI4, AI5_ALPHA, AI5_BETA, HED1, HRA1, ATP6, COX3,
BDH2, ACS1, OAF1, GEM1, FUN19, DRS2, SSA1, CDC15, YAT1, SWH1, FLO1, YBL113C, YBL112C, YBL111C, SRO77, RTG3, ECM21, TEL1, HOI1, CDC27, ATG8, SSA3, AAR2, SEF1, PRX1,
KIP1, RRT1, EDE1, COR1, STU1, RIB1, HEK2, PET9, YBL029W, MCM2, PEP1, ACH1, RRN6, FMT1, SCT1, SLA1, NTH2, UGA2, GAL10, GAL1, CHS3, EDS1, FIG1, QDR3, GIP1,
ZTA1, FMP23, YBR062C, NRG2, YBR071W, HSP26, YBR085C-A, SIP4, ALY2, TAX4, PRY1, PRY3, JEM1, PSF2, ARG2, YJL052C-A, IRC8, SDH9, NSP1, LOH1, SNX4, NFT1, YPR204W, YBR196C-A, YBR200W-A,
YCL019W, YDR034C-D, YDR034C-C, YDR210C-C, YDR210W-A, YDR316W-B, YDR316W-A, YDR365W-A, YEL076C, IMP21, YEL076C-A, YER053C-A, YER188C-A, YFL002W-A, YGL006W-A, YGR109W-B, YGR109W-A, YHL009W-B, YHL048C-A, YHL009W-A, YHR050W-A, NBL1, YIR021W-A, YIL134C-A, YIL082W-A,
YIL046W-A, YJL113W, YJL114W, LSO1, LYS21, YLR154C-H, YLR157C-A, YLR227W-A, YLR256W-A, DPA10, YLR410W-A, GIP2, YMR315W-A, MIP6, YOR192C-A, YOR376W-A, YOR381W-A, YRF1-8, COA2, YPL152W-A, YPL119C-A, YPL060C-A, SPO24, YBR196C-B, YJL077W-B,
AAP1, SNR68, YBL008W-A, YCL020W, YDR261W-A, YDR261W-B, YFL002W-B, YGR161W-A, YGR161W-B, YGR161W-C, YHR214C-C, YLR410W-B, YNCP0009W, YNCC0010C, YNCD0009W, RNA170, YBL100W-A, YBL100W-B, YBL100W-C, YLR157W-D, PLS1, ICR1, PWR1, RUF21, WIP1,
RDN5-1, YCL048W-A, YDL007C-A, YEL009C-A, DPM2, YIL105W-A, YPR145C-A, RDN5-2, YKL104W-A

RNA-seq analysis - WT vs TF Deletion (indirect evidence; PMID 37380138). Strain BY4741. Condition: Grown overnight at 30 °C in phosphate-free YNB medium supplemented with 7.2 mM potassium phosphate (pH 5.8), 20 mg/L histidine, leucine, methionine, and uracil, and 50 mM KCl, then used to inoculate 50 mL cultures at OD620 = 0.1 and grown at 30 °C, 180 rpm to OD620 = 0.5. Transcription factor gene deletion. Genes positively regulated (1515):
PHO3, FES1, SIF2, TEF2, MRPL36, PTC4, SHE3, HSL7, YBR137W, BMT2, MAK5, SUP45, MRPS9, RPB5, AMN1, CDC28, UBS1, SMY2, EHT1, RPS6B, MBA1, GDT1, RPS9B, RPL21A, RIM2,
AIM4, PGI1, LDH1, FTH1, ERV15, MET8, PDB1, PCS60, DAD3, GPX2, RRT2, ENP1, DUT1, TRS20, RCF3, TAE1, MIC12, YPT10, TSC10, REI1, SLM6, MRPL37, EFM2, PPS1, SSH1,
APE3, YBR287W, CTP1, KRR1, FYV5, MIC10, PEX34, SPB1, APA1, POF1, GFD2, GRX1, LSB5, MXR2, STE50, RRP7, YCL002C, RER1, YCP4, CIT2, SAT4, PGK1, SRD1, MAK31, RHB1,
RIM1, RPS14A, YCR043C, PER1, RRT12, BUD23, YCR050C, RSC6, PWP2, RSA4, SOL2, FUB1, CSM1, YCR087C-A, HMRA1, YDL241W, PHO13, OST4, PTP1, SSB1, HO, DTD1, TIM22, NOP6, SHR3,
NHP2, GLE1, MRPL11, TRM8, ARF1, RPL35A, YDL186W, RPL41A, PCL9, GID12, SFA1, NRP1, FAP7, CDC36, RPC53, YDL144C, CCT4, CRD1, ARF2, RPL35B, PPH21, RPL41B, RPP1B, PCL2, HNT1,
YDL124W, UBP1, EXP1, CYK3, RRP42, KIN28, SRP14, YDL085C-A, SUB2, RPS16B, RPL13A, RPP1A, RXT3, RPL31A, CBS1, SYO1, RPS29B, TSR1, PSA1, LHP1, SIT4, MRP10, FAD1, PRP11, SIR2,
ARP2, GPD1, GPM2, NOP1, YDL012C, YDL009C, APC11, PTC1, MCD1, YRB1, TRP1, RPL4B, DAD1, GCV1, DAS2, FAL1, SES1, RPS11A, MIX14, EHD3, TPI1, MAK21, YDR061W, LCB2, AIM7,
RPS13, PAA1, IPT1, PPH3, RRP8, SSS1, RRP1, VTC5, UBC13, GRX3, ARX1, TMS1, PDS1, MRPL1, TRM1, INO2, RUB1, PEX7, SAN1, GIR2, CPR1, RPA14, ACL4, TRM82, SUP35,
HMO1, CSN9, NVJ3, ATC1, NUP42, CAB5, CBS2, SPC19, RAV2, UME6, YDR209C, AHA1, HTB1, HTA1, ADK1, IVY1, MNN10, YDR262W, PEX10, CIA1, MSW1, RRP45, PHM6, DPP1, MGP12,
SRP101, MHR1, SUR2, BFR2, PRO1, SRB7, DAD4, ASP1, MRPL35, TIM11, UTP4, PEX3, FCF1, HXT7, HXT6, HXT3, SVF1, MRP1, PAL1, YPQ2, TRR1, BCP1, TFC6, ESF1, YPR1,
VPS74, SDH6, YRA1, RPP2B, RVS167, SHE9, NCB2, UTP5, HPT1, RPB7, RRP17, YDR415C, RPL12B, DYN2, TIF35, DOT1, APT2, RPS17B, UTP6, RPS18A, GUK1, TFB3, RMT2, SDC1, UGO1,
RPL27B, TRS31, JIP4, DIG2, CWC21, PUF6, SEC20, RPL37B, PLM2, SAM2, GNP1, SDH7, GRX2, YDR514C, EMI2, GRH1, RBA50, RMD6, HPA3, SIT1, HAT2, RPL12A, VMA8, FRD1, UTR4,
ANP1, MTC7, VMA3, SNU13, YEA6, MNN1, NOP16, PMI40, NUG1, TMA20, NTF2, SPC25, ISC1, SBH2, PRO3, GCD11, CHO1, GAL83, SMB1, YPT31, EDC2, ARB1, HVG1, ERG28, TPA1,
RSM18, FCY2, RPL34A, HMF1, PET117, ICL1, VTC1, RPS24A, YOS1, PTP3, UTP7, GET2, SBH1, IES5, PUP3, RAD51, PRS2, RPS8B, GLE2, SPR6, RPL23B, SHO1, SCS2, NSA2, LCP5,
VFA1, RPS26B, YER134C, YER138W-A, FTR1, SPT15, PEA2, MYG1, SPT2, CCA1, RPH1, RAD3, BMH1, FAU1, YER186C, SEC53, ACT1, TUB2, BUD27, FRS2, SMX2, GNA1, AUA1, SEC4, SPB4,
DEG1, LOC1, YFH7, MIC19, LSB3, CDC14, RPL2A, RRT5, RPL29, PHO4, YFR035C, CDC26, RSC8, KEG1, IRC6, DUG1, HXK1, IRC7, MNT2, ADH4, ZRT1, HXK2, PDE1, RAI1, TAD1,
ADE57, TAN1, EMC4, OST5, MTC3, NIF3, BOL2, SKI8, NCS6, SIP2, YIP4, DSD1, RPS26A, NUP49, ROK1, SUA5, SUT1, CDC43, RPL9A, RPL1B, RPS2, NAB2, PRP43, COQ8, SNF4,
TAF6, NSA1, RMD9, MLC1, ARC1, RPL28, YGK1, SEH1, LSG1, NBP35, YGL088W, MMS2, SCY1, MPC1, KXD1, DBP3, RPL7A, AFT1, RPB9, ALG13, RNA15, HEM2, OCH1, MIG1, RPL24A,
RPL30, CGR1, ALK1, CKB1, ATE1, SCL1, LEU1, ERP6, ERG26, ECT1, STF2, YGR018C, UGA1, VMA7, DPC29, THG1, YGR026W, RPS25A, POP6, IMO32, TIM21, RPL26B, YGR035C, KSS1, COX18,
SPT4, ART5, PRP38, PAC10, YGR079W, SLX9, TOM20, RPL11B, DRN1, RRP46, TEL2, NOP7, VMA21, VOA1, YGR117C, RPS23A, COG2, MEP1, UTP8, PEX4, LSB1, ENP2, NAT2, RPL24B, RSR1,
CYS4, NSR1, CLC1, RBG2, PBP1, RNR4, TIM13, HGH1, SKI6, ELP2, YCH1, MVB12, SER2, YGR210C, ZPR1, RPS0A, TOS2, PET54, SMI1, YAP1802, CPD1, GCN5, BUD32, MES1, EFG1,
RNH70, UPA1, ZUO1, BIO2, ARN1, EFM1, RPL8A, GUT1, OPI1, OTU2, PRS3, RPL14B, TIM10, RPL27A, RPS27B, VMA16, RRM3, ERC1, MSC7, VMA10, YHK8, FSH1, SMF2, CIC1, RPP1,
RRP3, SSF1, DYS1, RRP4, TRM5, NOP10, SAM35, IPI1, RPF1, GAR1, HXT4, GRE3, CDC12, GGA2, YHR112C, APE4, YHS7, FUR1, YHR130C, SPL2, RPL42B, RPC10, CRP1, MRPL6, IMP3,
MTC6, MPC2, SOL3, DBP8, NMD3, ATG7, ENO2, OYE2, RGD3, GND1, IKI1, ERG9, CTF8, EGD2, UTP9, RIX1, RPS4B, BAT1, PHO12, REE1, CBP1, NCE101, PHO90, ELO1, SOP4,
RPS14B, RPS22A, RPL39, MNN5, ATG36, MNN11, RPL17B, RFA3, ERG20, CIS3, RPA34, SFH5, TIM17, TIF2, RPS21B, LCB3, GCD14, LSM1, YJL118W, PHO86, CCT7, PRM10, MRPL49, RNR2, RRN7,
TPH3, RPC17, NOP9, CCT8, OST1, AVT1, MPP10, SUI2, TMA22, YJR015W, LSM8, MDE1, CPR7, PET191, ANB1, ISY1, APS2, RPA12, CCT5, YAE1, HAM1, LIA1, NPA3, OPI3, MOG1,
CDC11, ACF4, YJR084W, TMH11, STE18, RPL43B, YUH1, RSM26, SOD1, ADO1, RSM7, YJR124C, XPT1, TIM8, HOM6, IPA1, YJR142W, RPS4A, YJR146W, HMS2, BAT2, DOA1, SDS22, ACP1, DPH2,
LOT5, PRS1, RPL17A, ZRT3, MRPL38, TPK3, RPS27A, GPM1, DBR1, RPC25, CTK1, MRPL31, SHE2, PGM1, RRN3, SRP21, OAC1, PRR1, KTI12, UTP11, MTC2, CWP2, CWP1, YJU3, TEF4,
YKL069W, YNK1, FBA1, MPE1, TOA2, TMA19, VPS24, TCD2, URA6, MAK11, RAM2, SWD2, CCE1, MRT4, LAC1, RPL14A, AUR1, MRP17, DID4, MEH1, PRY2, VPS51, DBP7, RPC37, GCN3,
BCH2, KAE1, PLN1, NAP1, FMP46, MRS4, RHO4, TRM2, RPS21A, UTP30, PAM17, DRE2, MTD1, RPF2, MRPL20, SRP40, RPL40B, COF1, RPL8B, PRP19, GPI13, HIF1, EMC6, SOF1, PSR1,
COX17, DRS1, NOC3, CMS1, SSL1, NSE1, PAM18, RLP24, TEN1, PML1, MEU1, POM34, SDO1, IZH3, ADE16, SMF3, NFG1, TRX1, RPS0B, FCF2, IES3, NRS1, SHM2, REX2, RPL22A,
BMT6, FYV7, RFU1, BUD20, SIC1, EMP70, RAX2, ALT1, GEP5, REX3, AHP1, CCW12, YLR112W, HOG1, AVL9, MSL5, DIP2, ZRT2, SPE4, SMD3, STM1, RPS31, DPH5, CBF5, YLR179C,
SAM1, RPL37A, EMG1, NMT1, PWP1, NOP56, YKE2, PNP1, CLB4, TUB4, CPR6, RSA3, UTP13, UCC1, CDC42, GPN3, MAP1, CQD2, YLR257W, HSP60, TMA7, SEC22, DBP9, NNT1, RPS30A,
GCD7, GSP1, EXG1, HRI1, CWC24, RPL38, NMA1, RPS25B, RPP0, GAS2, RPL26A, NIT3, BUD8, TAL1, YLR358C, ADE13, YLR363W-A, MDM30, ARC18, ELO3, STP3, RPS29A, COX8, DUS3, DUS4,
RPL31B, UTP21, BER1, INA1, IMD3, TSR2, RPS1A, VMA6, PDP3, COX14, RSC9, TUB3, PHO84, GTR1, TAF8, DAT1, COQ5, YML108W, URA5, SEC65, TAF13, GIM5, UTP14, YML082W, ATP18,
DUS1, CFF1, BET5, RPL6A, TEM1, RPS1B, OGG1, HUG1, IMD4, SPC2, SUR7, VPS71, CGI121, RPS18B, YML6, RPS17A, APT1, YML018C, MRPL39, GIS4, GLO1, AIM34, PLB2, HXT2, BUD22,
PEX12, YMR027W, IMP2, CCS1, ERB1, BUB2, FET3, SEN15, TVP18, ABF2, IRC21, ADH3, VBA1, AIP1, UTP15, YMR099C, ASC1, ADE17, PKR1, DLT1, DPI35, RRB1, YMR141C, RPL13B, RPS16A,
TIF34, SWP1, AIM36, MRPS8, EAR1, MMT1, RPL36A, CLN1, YMR209C, MGL2, DML1, GAS3, GUA1, FSH2, RPS10B, TRI1, RNA1, TAF9, RNT1, CUS1, YHM2, RPL20A, ZRC1, HOR7, TIF11,
SAP30, YMR265C, RSN1, PPA2, TMA23, RRN9, SCS7, FCP1, NGL2, MRPL33, HAS1, LIP1, ADE4, ATM1, GAS1, UPA2, ELP6, YMR316C-A, ADH6, FET4, RPD3, EMW1, MRPS18, RPS19B, TRF5,
RFC3, CAF40, HCH1, ERG24, GOR1, LYP1, IST1, PDR17, ATX1, RTC4, TEX1, MRPL17, MPA43, RPA49, CWC25, SUI1, KEX2, CSL4, PDR16, ADE12, PPN2, SSB2, RIO2, PSY2, GCR2,
YNL193W, DUG3, SRP1, MRPL19, IPI3, RPS3, NOP13, MDG1, BNI5, IBD2, YNL162W-A, RPL42A, AAH1, FPR1, YNL134C, KRE33, SPC98, NAF1, NCS2, MLS1, RPC19, DBP2, NOP15, YNL108C, YAF9,
OCA1, RAS2, RPS7B, RHO2, SWS2, EOS1, IMP4, MSK1, LAT1, TOM7, RPL16B, RPL9B, YDJ1, GCD10, NOP2, SNI445, YNL046W, YIP3, IDH1, HHF2, SAM50, RCM1, PBI2, PYP1, RLP7,
DOM34, RPC34, NRM1, CSE2, URK1, TIM23, RCF2, MRPL50, SNF12, BUD17, CPR8, ZNG1, ABZ1, ARC35, MRPS12, DBP6, MRX15, PET494, TRM112, MSO1, NOG2, ESF2, HOL1, PEX11, RRP40,
CDC33, PFK27, HRT1, ALR1, VPS68, YGK3, RPL25, TRM11, RPS19A, RPL18A, MSN1, PAP2, WRS1, COQ3, RFC4, TRM10, ADH1, REX4, BRX1, DSC2, NUF2, RIB2, APM4, PRS5, GPD2,
GPM3, SPE2, NOP12, RPS15, RPP2A, PRE6, MIM1, TSR4, DIS3, TOS7, YOL014W, HTZ1, RCL1, RPB11, IZH2, PHO80, UTP23, TSR3, HSP10, SFM1, CKB2, TOM6, DBP5, STD1, NOB1,
SGT1, CKA2, BUD21, TGL5, TMA46, ECM3, ARF3, RKI1, RPS7A, RAS1, OST2, TRS33, RIO1, PFY1, CAT5, IDH2, THI80, PNO1, MRPL23, SLP1, SME1, DDP1, GET4, RPS28A, GLN4,
MED4, RPS30B, GSP2, GEP3, NOC2, NPT1, RPB10, STE4, MCT1, RPB8, ISU2, WTM1, MKK1, MGE1, KIN4, RPL33B, DFR1, ENV9, SRL1, CLP1, TUM1, TMA16, NAT5, CDC31, HNT3,
DSE3, RBL2, VPH1, FSF1, YTM1, TPO4, MOD5, HEM4, PLP2, YOR283W, RDL1, RDL2, MPD1, YOR289W, YOR292C, RPS10A, RRS1, UAF30, MBF1, BUD7, NOP58, RPL20B, SPS4, YOR314W, SFG1,
HSH49, SNC2, VMA4, MRS2, RPA43, YOR342C, SNX3, VTS1, PDE2, PRT1, RPS12, MRS6, GDH1, YOR376W, YOR385W, ATP15, KAR9, DIM1, APM1, CLN2, BBP1, HFI1, YAH1, RPL36B, RBD2,
YPL245W, HUT1, YAR1, SUI3, RVB2, VMA11, NSL1, ALG5, NEW1, MMT2, FLC1, SAR1, NIP7, PGC1, HRR25, AFT2, ETL1, RSA1, RTC6, CBC2, MEX67, SVS1, AIM44, TGS1, KIP2,
PEP4, POC4, RPL33A, MKK2, RDS2, COX11, RPL5, SPO19, HHO1, NAN1, TFB2, IDI1, HOS3, SSE1, SYH1, ELP4, EEB1, SEC62, NOG1, ELP3, RPS9A, RPL21B, HTC1, YPL062W, ALD6,
GRX5, SUR1, MNN9, DIG1, SGF11, NOP4, SSN3, YPL039W, EGD1, PHO85, TRM44, MRPS16, RRP12, TAF3, AIM45, SUT2, TIF6, DSS4, EAF3, YOP1, APL4, HTS1, ARP7, GLN1, VMA13,
ERV2, IRC16, TIF5, RPL43A, MAK3, NHP6A, YPR053C, ARO7, YPR063C, SPE3, TKL1, TEF1, DIB1, YPR084W, SRP54, ASR1, RDS3, TMH18, YPR099C, MRPL51, PRE2, RPC40, MRD1, PIS1, MRI1,
CTR1, YLH47, ANT1, NAT3, RPS23B, SPN1, TOM5, RRP9, KAR3, RRP15, NOC4, TPO3, RHO1, MRP2, JIP5, BSP1, BET2, SMX3, RPO26, RPC82, ARR1, SNR83, SNR84, SNR86, BDH1,
ECM1, BOL3, GCV3, ERV46, CYC3, RBG1, SNC1, MAK16, ATS1, TPD3, DEP1, CYS3, SPO7, EFB1, SEN34, ADE1, ROX3, RPL32, MAP2, RPL23A, BOI1, RPS8A, KTI11, YBL071C, AST1,
PRS4, YEL1, CMC2, IAI11, PTH2, YBL055C, TOD6, URA7, YBL028C, RPL19B, LSM2, POP8, LAA2, ALK2, HTA2, HTB2, RER2, HHF1, HHT1, OLA1, CDS1, RKM3, RPL4A, YBR032W, HMT1,
RPS11B, RFS1, ORC2, TRM7, TIP1, TAT1, SLM4, UBC4, TEC1, RPL19A, AAC3, RFC5, POL30, IML2, UTP18, YJL068C, DLS1, MRPL8, COA3, YHC3, TIM54, MTR4, HCA4, MAD2, YAR009C,
YCL012C, YCR024C-B, YDR003W-A, MHF2, PCC1, SNR19, SNR17B, CSH1, YDR365W-B, YDR524C-B, YER138C, YER137C-A, MIN10, SNR17A, SNR190, YGR035W-A, YGR240C-A, YHR175W-A, YJR027W, MCO6, YKL068W-A, YLR264C-A, YLR285C-A, YLR361C-A, YMR230W-A,
YMR242W-A, SNR10, VMA9, YOL103W-B, YOL103W-A, YOL097W-A, MCO10, YPL257W-B, YPR158C-C, YAL037C-A, SNR128, SNR31, SNR33, SNR35, SNR36, SNR4, SNR40, SNR41, SNR42, SNR49, SNR54, SNR58, SNR62, SNR63, SNR67,
SNR7-L, SNR7-S, SNR70, SNR73, SNR76, SNR77, SNR78, SNR79, SUF7, YJR029W, YNCB0016W, YNCN0008C, YNCD0020W, YNCG0003C, YNCM0020W, YNCL0038W, YNCD0003W, YNCL0032C, YNCP0019W, YNCN0011W, YNCO0011W, YNCE0010W, YNCD0019C, YNCG0002C, YNCP0001C,
NAG1, RPR1, SCR1, MIN6, ADF1, YDR524W-C, RUF20, MEO1, RDT1, DPC13, YGL194C-A, MIN9, YLR146W-A, YPR170W-B, YJR107C-A

RNA-seq analysis - WT vs TF Under-expression (indirect evidence; PMID 37431893). Strain SK1. Condition: Meiotic 2.5h: Cells were transitioning from premeiotic starvation into meiosis. They were grown in YPD for ~24 h to saturation, then inoculated into BYTA (1% yeast extract, 2% bacto tryptone, 1% potassium acetate, 50 mM potassium phthalate) at OD600 = 0.25 and grown 16–18 h at 30 °C to OD600 ≥ 5. Cells were then pelleted, washed with sterile water, and resuspended in SPM (2% KOAc, 0.02% raffinose, amino acid supplements, pH 7) at OD600 = 1.85, shaken at 30 °C and 275 rpm. At 0.5 h in SPM, β-estradiol (5 nM) and auxin (200 µM) were added simultaneously, followed by CuSO4 (50 µM) at 2 h to trigger IME1/4 expression and meiotic entry. Sampled at 2.5 h. Genes negatively regulated (1034):
PAU8, SEO1, YAL065C, FLO9, PHO5, PBY1, CYC8, MRPL36, TFC1, TPS1, SHE3, AGP2, HSL7, YBR137W, YBR138C, RTC2, YSW1, APD1, ICS2, IFA38, ARL1, TYR1, POP7, PEX32, FZO1,
YBR184W, FTH1, PYC2, DAD3, PRP5, GPX2, SPO23, RCF3, YPT10, MRPL37, SDH8, RIF1, SSH1, YBR287W, BSD2, PHO89, HMLALPHA2, KAR4, KTA1, SPS22, PDI1, YCL021W-A, LDB16, CDC10, MRPL32,
PGK1, POL4, SRD1, PET18, RIM1, BUD5, MATALPHA2, YCR041W, RRT12, CTR86, YCR087C-A, YCR090C, CDC50, HMRA2, HMRA1, ADH7, MPH2, YDL241W, ADY3, YPD1, PTP1, WHI4, FMP45, YDL218W, GDH2,
PRR2, RTN2, UFD2, INH1, GID12, CDC36, DHH1, CLB3, RPN5, HNT1, UBP1, IWR1, YDL114W, TMA17, MSS2, PHO2, QRI1, RPN6, THI3, MRK1, RXT3, CBS1, COX9, PBP4, LHP1,
KNH1, PRM7, MPS1, DIA3, GPD1, YDL009C, APC11, RPT2, YRB1, REG1, RSM10, YDR042C, TPI1, CDC34, UBC5, YDR061W, RRG1, DOS2, PAA1, VTC5, GIS1, STE5, SPO71, ARP10, PDS1,
TMA64, APC4, YDR124W, SWI5, EKI1, KGD2, NUM1, CDC37, ARG82, RSM24, NGG1, UBC1, SDH4, PLP1, CAB5, VPS64, SPC19, RAV2, COQ4, SPR28, MFB1, SIR4, VHS1, PAM1, YAP6,
SWM1, DIN7, GLO2, DON1, PMP3, PHM6, MRX10, RTT103, GPI11, HIM1, YCG1, YSP2, GPI8, HXT3, SPC110, GGA1, SEM1, CTS2, RPT3, DIT2, MRP20, PDR15, SNX41, PPM1, THI74,
APT2, PPN1, TLG1, YDR476C, PEX29, PLM2, SPG3, GNP1, SLF1, EMI2, SPS1, SNA2, PAD1, YEL073C, RMD6, CIN8, PCM1, YEF1, RAD23, YEL023C, NPP2, VAC8, YEA4, TMA20, NTF2,
YER010C, TIR1, PRE1, SPC25, RPN3, PRO3, GAL83, ZRG8, EDC2, MXR1, SPO73, RSM18, ICL1, TDA2, VTC1, PTP3, YER076C, MRX1, SER3, YER084W, LDM1, DOT6, PUP3, SSA4, NUP157,
MAM1, GLE2, SPR6, SCS2, YCK3, GLC7, UBP5, BEM2, SPT2, PAB1, DNF1, BMH1, PDA1, ISC10, YER181C, FMP10, YFL067W, SNZ3, AQY3, FMP32, FET5, YFL040W, YPT1, TUB2, HAC1,
AGX1, CAK1, STE2, SMX2, GNA1, HSP12, YFL012W, HXT10, AUA1, SEC4, VTC2, LOC1, YPI1, DCV1, YFR012W-A, GSY1, ATG18, PES4, CDC14, CDC26, KGD4, PRE4, RPN12, PAU11, PDE1,
BRR6, SEC15, EMC4, YGL230C, SAP4, KIP3, VAM7, SIP2, ATG1, MPT5, SPO74, SUT1, YGL159W, RCK1, ARI1, TIP20, ROG1, YGL138C, NAB2, GPG1, YGL118C, CDC20, MLC1, TOS8, NBP35,
LCL3, GUP1, MPC1, GEP7, ALG13, YGL039W, PUF4, SCL1, MPO1, CDH1, SNU71, YGR017W, YGR035C, ACB1, ORM1, NQM1, UFD1, SPR3, ERG25, ENV11, UPF3, TWF1, PDC6, CTT1, PRP31,
ASK10, ESP1, VMA21, CLB1, CLB6, YGR111W, YGR122W, PRE9, LSB1, TPO2, ECL1, YGR153W, RTS3, PEX35, OKP1, TIM13, QCR9, TYS1, PDX1, YGR201C, PCT1, HSV2, AMA1, SMI1, BNS1,
PHB2, PHO81, SPG1, PFK1, MPC3, CPD1, PUP2, ENO1, GND2, MTM1, TNA1, YGR266W, EFG1, RNH70, IMA1, PAU12, MUP3, RIM101, YHL012W, YHL008C, YSC83, YHR033W, BRL1, CIC1, CPR2,
KSP1, NAM8, YNG2, HXT1, HXT5, PAL2, BIG1, DMA1, NDT80, ANS1, FUR1, IGO2, SPL2, YHR140W, CRP1, PEX28, MTC6, SPO12, MPC2, SOL3, DNA2, CDC23, ENO2, FMO1, RGD3,
GND1, SSP1, PFS1, SET5, CRG1, FLO5, YHR214W, PHO12, BNR1, AIM20, COA1, ATG32, AXL2, REV7, KGD1, POG1, RPI1, PRM5, NUP159, SDP1, HOS4, COX5B, MOB1, DPH1, SGA1,
RCI37, RPN2, SER33, PCI8, ARC15, RGI2, YIL055C, GPP1, NEO1, PIG2, PRM2, EMC5, VID28, NAS2, DJP1, DSN1, GAT4, HXT9, KRE9, JJJ2, PIR5, CIS3, FAR1, FBP26, SNA3,
SMT1, IDS2, YUR1, AIM23, PHO86, IME2, SET4, CHS6, MAD3, VTC4, CYR1, COX16, PRE3, SUI2, TDH2, ESS1, BNA1, HUL4, MLO127, NTA1, BNA2, STE18, GRR1, BUD4, YJR098C,
YUH1, LIH1, YMR1, JHD2, TIM8, BAT2, AAD10, MPH3, EAP1, PEX1, YKT6, MIA40, ACP1, HYM1, LOT5, NNK1, KKQ8, MRP49, APE2, DBR1, MRP8, TGL1, CTK1, MRPL31, RCI50,
DGR2, SBA1, HAP4, GFA1, YPF1, CWP1, OSI1, YKL070W, YET1, YKL063C, SPC42, VPS24, UGP1, GPX1, CDC16, AUR1, PAP1, ECM9, YKR015C, IRS4, SPO14, DID2, HFL1, GLG1, TFA2,
ECM4, VPS501, MRPL20, TVP38, TGL4, PCK1, SKG1, GEX2, PAU18, GTT2, YLL053C, AQY2, FRE6, COF1, LDB18, YLL032C, ISA1, YEH1, DRS1, SPO75, ORC3, LOT6, YLR012C, GAT3, POM34,
YLR030W, YLR031W, AFB1, PDC1, STU2, MLO50, OSW2, LAM6, RAX2, ARP6, NYV1, ICT1, MIM2, ERG27, REX3, AHP1, SRN2, YLR126C, APC2, DCN1, CKI1, NHA1, PUT1, APS1, NMT1,
YKE2, HMX1, PNP1, CLB4, CRR1, FRE1, CPR6, CCC1, YLR225C, ADY4, CDC42, THI7, FAR10, MAP1, CDD1, ERF2, RCK2, YLR257W, HSP60, BOP2, SEC22, CMG1, NNT1, COQ11, SEC72,
ATP14, CDA1, CDA2, ATG39, CDC3, PEX30, TMA10, JIP3, GAS2, YLR345W, CIS1, ATG33, VPS38, MDM30, ROM2, ELO3, STP3, REH1, BLS1, CTR3, RPN13, DIF1, SEC39, VMA6, ERO1,
COX14, TUB3, PHO84, YML119W, NGL3, NAB6, COQ5, SEC65, NUP188, RAD10, GIM5, PRE8, TUB1, YML083C, ATP18, BET5, TCB3, SMA2, ORC1, MFT1, AIM32, VPS71, AMD1, SRC1, RCF1,
YML6, ERG6, CDC5, SOK2, SPO20, FMS1, CSI1, RSF1, HOF1, STB2, STV1, TVP18, ABF2, VPS20, SEC14, YMR082C, ADH3, YMR099C, SPG4, YMR114C, MGR3, SHH3, STO1, DLT1, DPI35,
GID8, RIM11, NDE1, TIF34, LDO45, LDO16, IMP1, DDR48, ADD37, HSC82, MRPS17, MRPL24, ICY1, VTI1, TOM40, INP1, YMR206W, MGL2, FUS2, TRI1, RNA1, ADG3, MLO1, COX7, PPA2,
RCE1, ABZ2, DYN3, ADH2, TGL3, PRE5, SNZ2, AAD14, HXT14, ATP11, WSC2, PRM1, ALP1, PIK1, PDR17, ATX1, CNM67, ATG4, SSU72, PPN2, SPS18, SPS19, YNL195C, YNL193W, KAR1,
APC1, PSD1, CUZ1, YCK2, GIM3, PGA2, YNL134C, TEP1, SPC98, TOM70, YNL095C, YNL092W, NST1, END3, SAL1, EOS1, MKS1, LAT1, TOM7, POR1, MSG5, YIP3, YNL034W, SAM50, YNL018C,
YNL011C, SIS1, PET8, ATG3, LRO1, NRM1, SEC12, SOL1, EGO4, BIO4, YNR064C, PDR18, YNR071C, PAU6, CSS3, HXT11, ZPS1, MED7, ALR1, SHR5, ZEO1, ITR2, SPO21, PHM7, SDH5,
NUF2, HST1, MET22, GPM3, DDR2, RRT8, LDS2, PSK2, NGL1, PRE6, OPI10, YOL024W, IRC10, YOL014W, HTZ1, IZH2, PHO80, SGT2, TIR2, RTS1, YOR015W, YOR019W, HST3, HMS1, EXO1,
TOM6, RSB1, TMC1, VHS3, ASE1, YNG1, NRT1, SGO1, VPS21, PTC5, RGS2, RPT5, UBP2, BAG7, LSC1, MRPL23, ATG40, PUP1, PNS1, DDP1, GET4, LCB4, ALE1, MPC54, GAC1,
GSP2, IES4, SPR1, STE4, SAS5, SPR2, AIM41, RCN2, MGE1, HES1, SSP2, APC5, CLP1, TUM1, NAT5, OSW1, RPN8, GPN2, HRK1, MOD5, HEM4, RFM1, RDL1, RDL2, TIM18,
MUM3, MBF1, RAX1, ISW2, FAA1, SNC2, MIP1, YOR338W, UBC11, RPA43, PYK2, YOR365C, NDD1, GDH1, ATF1, FDH1, PBI1, ATP15, FUM1, BBP1, VIK1, IQG1, HSP82, SSO1, ALG5,
HRR25, PRM3, GUP2, MF(ALPHA)1, MRN1, CBC2, CUP9, REV3, PRM4, PEP4, ISU1, COX11, SPO19, HHO1, SPC29, MRP51, HOS3, YPL113C, GDE1, SSE1, INA17, RLM1, YPL088W, GCR1, UBP16,
BTS1, ALD6, GRX5, LEE1, DIG1, ELC1, NOP4, SSN3, SRL4, SMA1, ECM23, ULP1, VTC3, AIM45, CMR3, YPR014C, SDD4, CCL1, YPR027C, CSR2, GLN1, PUF2, SMK1, JID1, ISA2,
YPR078C, MRL1, RDS3, TMH18, PRE2, ISR1, YTH1, RPN7, DBF20, CLB2, CLB5, CTR1, YPR127W, TAZ1, KAR3, PIN3, TPO3, KRE6, GPH1, SGV1, RHO1, PRP4, GDB1, AQY1, SNR161,
SNR82, BDH2, PEX22, GCV3, SNC1, MYO4, DRS2, LDS1, PSK1, SWH1, FLO1, YAR066W, YAR068W, PHO11, MIX23, RTG3, ECM21, BNA4, MRX3, CDC27, ATG8, SSA3, PTH2, PTC3, PRE7,
YBL029C-A, LSM2, PIM1, LAA2, NTH2, SCO1, FIG1, GIP1, YBR053C, YBR062C, CNM1, TIP1, TAT1, HSP26, ECM8, YBR085C-A, ARP4, YJL068C, MPM1, COA3, IKS1, TDH1, IRC8, YJL043W, LOH1,
SNX4, KAR2, BET4, MAD2, COQ21, IMP21, YGR204C-A, MCO6, HSK3, RRT15, DPA10, YMR030W-A, CMC4, VMA9, SLO1, MIP6, MCO10, LSR1, SNR43, SNR64, SUP54, YGR161W-C, YNCN0007W, SRG1, RUF22,
COX26, MEO1, RDT1, MIN7, YDL007C-A, CMI8, YER190C-B, DPC13, YPR145C-A

RNA-seq analysis - WT vs TF Deletion (indirect evidence; PMID 37431893). Strain SK1. Condition: Mitotic, 30min: Cells were in mitotic, log-phase growth. They were grown in YPD (1% yeast extract, 2% peptone, 2% dextrose, 22.4 mg/L uracil, 80 mg/L tryptophan) for ~24 h to saturation, then back-diluted into fresh YPD to OD600 = 0.2 and grown ~3 h to log phase (OD600 ≥ 0.5). Once in log phase, β-estradiol (40 nM) was added, followed 30 min later by auxin (200 µM) at t=0min. Sampled at 30 min. Genes negatively regulated (1290):
SEO1, VID24, LYS2, TKL2, YBR137W, ADH5, RTC2, YSW1, EHT1, YBR184W, PCH2, MSI1, ERV15, MET8, PDB1, PCS60, VHC1, ABD1, HIS7, RIB5, YBR259W, SHM1, CHK1, YBR284W, SUL1,
PCA1, COS2, GEX1, YCL068C, HMLALPHA2, VAC17, MRC1, KRR1, FYV5, MIC10, PRD1, PEX34, PBN1, LRE1, APA1, KTA1, SPS22, POF1, EMC1, MGR1, PDI1, GLK1, ATG22, SRO9, GFD2,
GRX1, LSB5, MXR2, STE50, RRP7, HIS4, BIK1, RNQ1, HBN1, FRM2, YCL021W-A, LEU2, NFS1, DCC1, GBP2, SGF29, ILV6, STP22, LDB16, PGS1, YCL002C, RER1, YCL001W-A, YCL001W-B, YCR001W,
CDC10, MRPL32, YCP4, CIT2, SAT4, RVS161, ADY2, ADP1, PGK1, POL4, CTO1, CWH43, MAK32, MAK31, HTL1, YCR023C, SLM5, PMP1, YCR025C, NPP1, RHB1, FEN2, RIM1, SYP1, RPS14A,
BPH1, SNT1, ELO2, RRP43, RBK1, PHO87, BUD5, MATALPHA2, MATALPHA1, TAF2, YCR043C, PER1, IMG1, BUD23, ARE1, ACL1, RSC6, THR4, CTR86, PWP2, YIH1, TAH1, TVS1, BUD31, HCM1,
RAD18, SED4, ATG15, CPR4, IMG2, RSA4, SSK22, SOL2, ERS1, FUB1, PAT1, PTC6, TRX3, TUP1, YCR087C-A, ABP1, FIG2, YCR090C, KIN82, MSH3, CDC39, CDC50, OCA4, HMRA2, GIT1,
YCR099C, EMA35, YCR101C, YCR102C, ADH7, RDS1, AAD3, COS7, SOR2, YDL241W, ADY3, HBT1, CDC13, UGA4, RTN2, GGC1, NUS1, MRX19, UGA3, MSH5, STF1, EXP1, YDL109C, NDE2, IDP1,

Systematic name: YDR207C
Product: DNA-binding transcriptional regulator UME6
